Possible Mus musculus genes, matched automatically to the figure's text: Notch3, Cor, Csl

Caption: Diagram of the Notch3 signaling pathway in ovarian CSC. (a) In Notch3-overexpressing ovarian CSC, Notch signaling is triggered by ligand binding to Notch3 receptor, which undergoes a two-step proteolytic cleavage by ADAM family proteases and γ-secretases, respectively. Subsequently, the Notch3 intracellular domain (NICD3) is released and translocates into the nucleus, where it binds to CSL and converts the transcriptional complex from a repressor to an activator of Notch3 target genes, known to be implicated in CSC maintenance, drug resistance and tumor recurrence. (b) Notch3 signaling inhibition by γ-secretase inhibitors (GSIs) or monoclonal antibodies against Notch3 blocks Notch3 target gene activation, resulting in the reduction of CSCs, increased chemosensitivity and tumor regression.
Paper: Notch3 Targeting: A Novel Weapon against Ovarian Cancer Stem Cells. Simona Ceccarelli, et al. Stem Cells Int. 2019;2019:6264931. PMC6339748, F1
Pathway figure: Diagram of the Notch3 signaling pathway in ovarian CSC
